MNXR103547: RE1812

Reaction: 5b-Cholestane-3a,7a,12a,25,26-pentol + NADP(+) + H2O = H(+) + 5beta-cholestane-3alpha,7alpha,12alpha,25-tetrol + O2 + NADPH
Mass and charge balanced.
Compounds:
- 5b-Cholestane-3a,7a,12a,25,26-pentol (MNXM1103387; chebi:172124), C27H48O5, charge 0, SMILES C[C@H](CCCC(C)(O)CO)[C@H]1CC[C@H]2[C@@H]3[C@H](O)C[C@@H]4C[C@H](O)CC[C@]4(C)[C@H]3C[C@H](O)[C@]12C
- NADP(+) (MNXM5; chebi:58349), C21H25N7O17P3, charge -3, SMILES NC(=O)C1=CC=C[N+]([C@@H]2O[C@H](COP(=O)([O-])OP(=O)([O-])OC[C@H]3O[C@@H](N4C=NC5=C4N=CN=C5N)[C@H](OP(=O)([O-])[O-])[C@@H]3O)[C@@H](O)[C@H]2O)=C1
- H2O (WATER; mnx:WATER), H2O, charge 0, SMILES [H]O[H]
- H(+) (MNXM1; mnx:PROTON), H, charge 1, SMILES [H+]
- 5beta-cholestane-3alpha,7alpha,12alpha,25-tetrol (MNXM733636; biggM:CE1272), C27H48O4, charge 0, SMILES C[C@H](CCCC(C)(C)O)[C@H]1CC[C@H]2[C@@H]3C(O)CC4CC(O)CC[C@]4(C)[C@H]3CC(O)[C@]12C
- O2 (MNXM735438; chebi:15379), O2, charge 0, SMILES O=O
- NADPH (MNXM738702; chebi:57783), C21H26N7O17P3, charge -4, SMILES NC(=O)C1=CN([C@@H]2O[C@H](COP(=O)([O-])OP(=O)([O-])OC[C@H]3O[C@@H](N4C=NC5=C4N=CN=C5N)[C@H](OP(=O)([O-])[O-])[C@@H]3O)[C@@H](O)[C@H]2O)C=CC1

The same reaction in each source database:
- BiGG RE1812C (RE1812): H2O H2O + Nicotinamide adenine dinucleotide phosphate + 5beta-cholestane-3alpha,7alpha,12alpha,25,27-pentol = H+ + Nicotinamide adenine dinucleotide phosphate - reduced + O2 O2 + 5beta-cholestane-3alpha,7alpha,12alpha,25-tetrol
- BiGG RE1812R (RE1812): H2O H2O + Nicotinamide adenine dinucleotide phosphate + 5beta-cholestane-3alpha,7alpha,12alpha,25,27-pentol = H+ + Nicotinamide adenine dinucleotide phosphate - reduced + O2 O2 + 5beta-cholestane-3alpha,7alpha,12alpha,25-tetrol
- VMH RE1812C: O2 + h + Nicotinamide adenine dinucleotide phosphate - reduced + 5beta-cholestane-3alpha,7alpha,12alpha,25-tetrol => Water + Nicotinamide adenine dinucleotide phosphate + 5beta-cholestane-3alpha,7alpha,12alpha,25,27-pentol
- VMH RE1812R: O2 + h + Nicotinamide adenine dinucleotide phosphate - reduced + 5beta-cholestane-3alpha,7alpha,12alpha,25-tetrol => Water + Nicotinamide adenine dinucleotide phosphate + 5beta-cholestane-3alpha,7alpha,12alpha,25,27-pentol
